SynGO synapse annotation of CLASP2
GO-CAM causal activity model. Organism: Homo sapiens.
Rationale: Figure 6: microtubule plus-end tracking protein CLASP2 regulates spontaneous synaptic transmission. Whole-cell recordings of overexpressed human CLASP2 and shRNA knockdowns in mouse hippocampal neuronal cultures showed an increase in mEPSC frequency, suggesting that CLASP2 alters excitatory presynaptic neurotransmitter release machinery. A small but significant mEPSC amplitude effect suggests CLASP2 overexpression affects postsynaptic receptors as well. Figure 7: CLASP2 affects synaptic morphology and regulates synaptic protein levels. Electron microscopy of control and human CLASP2 overexpression in mouse hippocampal neuronal cultures showed "a significant 28% increase in presynaptic terminal circumference in neurons overexpressing human CLASP2, which may be a consequence of increased vesicle fusion with the plasma membrane and could be a cause for the functional effect in spontaneous synaptic transmission". Immunofluorescence labeling of pre- and post-synaptic marker proteins showed an increase of synapses upon CLASP2 overexpression, and a decrease on shRNA knockdown. Further, quantitative immunoblotting showed that "CLASP2 specifically regulates synaptic proteins, possibly through stabilization of the cytoskeleton to directly affect synaptic activity". Biotinylation assays showed that GluA1 receptor subunit expression at the cell surface was also increased in CLASP2 overexpressing neurons. authors summarise; "In summary, our results suggest that the control of microtubule organization by CLASP2 may represent a mechanism for regulated growth cone motility and synaptic growth and plasticity. We find that increased CLASP2 expression leads to accelerated and enhanced neuron and synaptic development.". Experimental description: plasmids: "Full-length human CLASP2 (National Center for Biotechnology Information reference sequence NM_015097.2) was PCR amplified from a full-length cDNA clone (ImaGenes) and subcloned into pEGFP-C1 (Clontech) to create an N-terminal enhanced green fluorescence protein (EGFP) tag. EGFP-CLASP2 and EGFP control were then subcloned into the lentiviral vector pFUW and sequence verified. The shRNA constructs for mouse CLASP2 include GCATCAGTCCTTTCAACAAGT and GAACTTGAAGAGACGTTAAAT, and control shRNA CCGCAGGTATGCACGCGT are all cloned into the pLKO.1 vector (Addgene plasmid 10879)."

Annotated activities:
1. activity of CLASP2 [RNAi, cell-based assay, confocal microscopy, electron microscopy, over expression analysis, patch-clamp recording: PMID 23035100]
   part of: presynaptic cytoskeleton organization (occurs in glutamatergic synapse (part of hippocampal formation)) [PMID 23035100]

Gene products: CLASP2